MNXR201242: reaction in the MetaNetX namespace

Reaction: (Z)-(2R)-2-hydroxy-3-butenyl-N-(sulfonatooxy)methanimidothioate = goitrin + sulfate
Mass and charge balanced.
Compounds:
- (Z)-(2R)-2-hydroxy-3-butenyl-N-(sulfonatooxy)methanimidothioate (MNXM1368610; chebi:183097), C5H7NO5S2, charge -2, SMILES C=C[C@H](O)C/C([S-])=N/OS(=O)(=O)[O-]
- goitrin (MNXM55515; chebi:80751), C5H7NOS, charge 0, SMILES C=C[C@H]1CNC(=S)O1
- sulfate (MNXM58; chebi:16189), O4S, charge -2, SMILES O=S(=O)([O-])[O-]

The same reaction in each source database:
- Rhea 69292: (Z)-(2R)-2-hydroxy-3-butenyl-N-(sulfonatooxy)methanimidothioate = goitrin + sulfate
